EC 3.4.17.3: lysine carboxypeptidase (BRENDA) (part 1 of 2)

Protein in Homo sapiens: studied in [Ryan 1988, Skidgel 1984, Plummer 1981, Plummer 1978, Fricker 1983, Tan 1990, Levin 1982, Oshima 1975, Oshima 1974, Hendriks 1986, Grimwood 1988, Moriguchi 1988, Gebhard 1989, Plummer 1980, Erdös 1979, Koheil 1978, Skidgel 1989, Wang 1994, McCleave 1996, Schweisfurth 1984, Lazoura 2002, Suzuki 2004, Campbell 2002, Komura 2002, Davis 2005]; studied in [Matthews 2004b, Talens 2012]; the enzyme exists in two forms: carboxypeptidase N1, and carboxypeptidase N2 which can be differentiated by their activities towards hippuryl-L-Arg and hippuryl-L-Lys [Hendriks 1985]; CPN1 (P15169) [Du 2009]
Natural substrates and products in Homo sapiens: bradykinin + H2O -> ? (inactivates bradykinin) [Schweisfurth 1984]; the enzyme is responsible for regulatory C-terminal cleavage of stromal cell-derived factor-1alpha in the circulation [Davis 2005]; the enzyme is involved in regulation of inflammation, overview, the enzyme acts as anaphylatoxin inactivator [Matthews 2004b]; CPN is identified as a fibrin clot-bound protein using Western blotting. Using surface plasmon resonance it is shown CPN can bind to fibrinogen as well as to fibrin [Talens 2012]
Substrates and products in Homo sapiens: Arg-Pro-Pro-Gly-Phe-Ser-Pro-Phe-Arg + H2O -> Arg-Pro-Pro-Gly-Phe-Ser-Pro-Phe + Arg (i.e. bradykinin, removal of C-terminal Arg) [Ryan 1988]; Arg-Pro-Pro-Gly-Phe-Ser-Pro-Phe-Arg + H2O -> Arg-Pro-Pro-Gly-Phe-Ser-Pro-Phe + Arg [Skidgel 1984, Levin 1982, Wang 1994]; benzoyl-Gly-Arg + H2O -> benzoyl-Gly + Arg [Skidgel 1984, Oshima 1975]; benzoyl-Gly-Lys + H2O -> benzoyl-Gly + Lys [Skidgel 1984, Oshima 1975]; furylacryloyl-Ala-L-Lys + H2O -> furylacryloylalanine-Ala + Lys [Skidgel 1984, Plummer 1981, Grimwood 1988, Gebhard 1989]; Hippuryl-L-Arg + H2O -> Hippuric acid + L-Arg [Plummer 1978, Levin 1982, Hendriks 1986, Hendriks 1985, Wang 1994, McCleave 1996, Schweisfurth 1984]; benzoyl-Ala-Lys + H2O -> ? [Levin 1982, Gebhard 1989, Plummer 1980]; kallikrein + H2O -> ? (plasma or urinary) [Levin 1982]; plasmin + H2O -> ? [Levin 1982]; trypsin + H2O -> ? [Levin 1982]; acetyl-Phe-Ser-Pro-Phe-Arg + H2O -> acetyl-Phe-Ser-Pro-Phe + Arg [Oshima 1975]; anaphylatoxin + H2O -> ? [Oshima 1975]; benzoyl-argininic acid + H2O -> ? [Oshima 1975]; benzyloxycarbonyl-Ala-Arg + H2O -> benzyloxycarbonyl-Ala + Arg [Oshima 1975]; kinin + H2O -> ? [Oshima 1975]; Phe-Ser-Pro-Phe-Arg + H2O -> Phe-Ser-Pro-Phe + Arg [Oshima 1975]; polylysine + H2O -> Lys [Oshima 1975]; Pro-Phe-Lys + H2O -> Pro-Phe + Lys [Oshima 1975]; Pro-Phe-Lys-Gly + H2O -> Pro-Phe-Lys + Gly [Oshima 1975]; benzoyl-Gly-argininic acid + H2O -> benzoyl-Gly + argininic acid [Oshima 1974]; Hippuryl-L-Lys + H2O -> Hippuric acid + L-Lys [Hendriks 1986, Hendriks 1985, Schweisfurth 1984]; furylacryloyl-Ala-Arg + H2O -> furylacryloyl-Ala + Arg [Grimwood 1988, Gebhard 1989, Plummer 1980]; benzoyl-Ala-Arg + H2O -> benzoyl-Ala + Arg [Gebhard 1989, Plummer 1980]; furylacryloyl-Gly-Arg + H2O -> furylacryloyl-Gly + Arg [Gebhard 1989]; furylacryloyl-Gly-Lys + H2O -> furylacryloyl-Gly + Lys [Gebhard 1989]; furylacryloyl-L-Ala-L-Lys + H2O -> furylacryloyl-L-Ala + Lys [Plummer 1980]; the enzyme cleaves C-terminal Lys faster than Arg in most substrates [Erdös 1979]; hippuryl-Arg + H2O -> hippuric acid + Arg [Lazoura 2002, Komura 2002]; Ala-Ser-His-Leu-Gly-Leu-Ala-Arg + H2O -> Ala-Ser-His-Leu-Gly-Leu-Ala + Arg (reaction is less efficient than reaction with EC 3.4.17.20) [Campbell 2002]; His-Lys-Asp-Met-Gln-Leu-Gly-Arg + H2O -> His-Lys-Asp-Met-Gln-Leu-Gly + Arg (i.e. C5a, reaction is less efficient than reaction with EC 3.4.17.20) [Campbell 2002]; C-terminal cleavage of stromal cell-derived factor-1alpha reducing the substrate's biological activity, SDF-1alpha [Davis 2005]
Substrates and products in Homo sapiens: the enzyme releases C-terminal Arg and Lys from peptide substrates, such as bradykinin, kallidin, or Met-Lys-bradykinin [Matthews 2004b]; bradykinin + H2O -> ? [Du 2009]; C3a69-77 + H2O -> ? [Du 2009]; C3a69-77 + H2O -> ? (peptide derived from bradykinin) [Du 2009]; C5a66-74 + H2O -> ? [Du 2009]; C5a66-74 + H2O -> ? (peptide derived from bradykinin) [Du 2009]; chemerin + H2O -> ? [Du 2009]; chemerin + H2O -> ? (CPB enhances the bioactivity of 10-mer chemerin peptide NH2-YFPGQFAFSK-COOH by removing the carboxyl-terminal lysine) [Du 2009]; chemerin + H2O -> ? (CPN enhances the bioactivity of 10-mer chemerin peptide NH2-YFPGQFAFSK-COOH by removing the carboxyl-terminal lysine) [Du 2009]; fibrinopeptide alphaArg96-104 + H2O -> ? [Du 2009]; fibrinopeptide betaLys125-133 + H2O -> ? [Du 2009]; fibrinopeptide gammaLys54-62 + H2O -> ? [Du 2009]; fibrinopeptide gammaLys77-85 + H2O -> ? [Du 2009]; fibrinopeptide-alpha-Arg96-104 + H2O -> ? [Du 2009]; fibrinopeptide-beta-Lys125-133 + H2O -> ? [Du 2009]; fibrinopeptide-gamma-Lys54-62 + H2O -> ? [Du 2009]; fibrinopeptide-gamma-Lys77-85 + H2O -> ? [Du 2009]; prochemerin + H2O -> ? (sequential cleavages of either a prochemerin peptide or recombinant full-length prochemerin by plasmin and CPN/CPB substantially increases their chemotactic activities) [Du 2009]; prochemerin + H2O -> ? (sequential cleavages of either a prochemerin peptide or recombinant full-length prochemerin by plasmin and CPN/CPB substantially increases their chemotactic activities. Endogenous CPN present in circulating plasma enhances the activity of plasmin-cleaved prochemerin) [Du 2009]; YFPGQFAFSK + H2O -> YFPGQFAFS + lysine (bioacivity of 10-mer chemerin peptide, chemerin 149-158, is enhanced by removing the carboxyl-terminal lysine) [Du 2009]; YFPGQFAFSKALPRS + H2O -> ? (sequential cleavage of prochemerin peptide, chemerin 149-163, by CPB increases chemotactic activities) [Du 2009]
Metals and ions in Homo sapiens: Co2+ (can replace Co2+ as cofactor) [Skidgel 1984]; Zinc (Zn2+ required) [Skidgel 1984]; Co2+ (activates) [Plummer 1981]; Zinc (zinc metalloenzyme) [Plummer 1981, Plummer 1978]; Zinc (contains 0.96 gatom of zinc per mol of enzyme) [Plummer 1978]; Zinc (zinc metalloprotease) [McCleave 1996]; Zn2+ (zinc-metalloprotease) [Matthews 2004b]
Activators (+) in Homo sapiens: thrombin-thrombomodulin complex (on the vascular endothelial surface) [Du 2009]
Inhibitors (-) in Homo sapiens: Arg [Ryan 1988]; beta-Ala (weak) [Ryan 1988]; His (weak) [Ryan 1988]; Lys [Ryan 1988]; Orn (weak) [Ryan 1988]; 1,10-phenanthroline [Plummer 1981, Erdös 1979]; 5-amino-n-pentanoic acid [Plummer 1981]; 6-aminohexanoic acid [Plummer 1981, Erdös 1979, Schweisfurth 1984]; EDTA [Plummer 1981, Erdös 1979, Schweisfurth 1984]; Peptide fragments of bradykinin [Plummer 1981]; bromoacetyl-D-Arg irreversible [Fricker 1983]; Guanidinoethylmercaptosuccinic acid weak [Fricker 1983]; guanidinopropylsuccinic acid weak [Fricker 1983]; protamine [Oshima 1975]; Histargin and analogs [Moriguchi 1988]; captopril [Skidgel 1989]; lisinopril [Skidgel 1989]; 2,3-dimercatopropan-1-ol [Schweisfurth 1984]; 2-mercaptoethanol [Schweisfurth 1984]; Cd2+ [Schweisfurth 1984]; CoCl2 [Schweisfurth 1984]; Hg2+ [Schweisfurth 1984]; MnCl2 [Schweisfurth 1984]; NiSO4 [Schweisfurth 1984]; Zn2+ [Schweisfurth 1984]; Guanidinoethylmercaptosuccinic acid [Lazoura 2002]; no inhibition by CKPAKNARC, i.e. CPI-2KR [Lazoura 2002]; EF6265 (i.e. (S)-7-amino-2-[([(R)-2-methyl-1-(3-phenylpropanoylamino)propyl]hydroxyphosphinoyl)methyl]heptanoic acid, IC50: 0.00593 mM) [Suzuki 2004]; DL-2-mercaptomethyl-3 guanidinoethylthiopropanoic acid (specific inhibitor for CPN but not CPB) [Du 2009]
IC50 in Homo sapiens: 0.00593 mM for EF6265 (i.e. (S)-7-amino-2-[([(R)-2-methyl-1-(3-phenylpropanoylamino)propyl]hydroxyphosphinoyl)methyl]heptanoic acid, IC50: 0.00593 mM) [Suzuki 2004]
KM in Homo sapiens: 0.0004 mM for bradykinin [Plummer 1981]; 0.1 mM for benzoyl-Gly-Arg [Plummer 1981]; 0.3 mM for furylacryloylalanyl-L-Lys [Plummer 1981]; 1.4 mM for Benzoyl-Gly-Lys [Plummer 1981]; 0.14 mM for hippuryl-Arg [Levin 1982]; 0.25 mM for Benzoyl-Ala-Lys [Levin 1982]; 0.26 mM for furylacryloyl-Ala-Arg [Plummer 1980]; 0.28 mM for benzoyl-Ala-Arg [Plummer 1980]; 0.34 mM for furylacryloyl-L-Ala-L-Lys [Plummer 1980]; 0.35 mM for Benzoyl-Ala-Lys [Plummer 1980]; 0.13 mM for des-Arg9-bradykinin [Wang 1994]; 1.8 mM for hippuryl-Arg [Wang 1994]; 0.0143 mM for fibrinopeptide-beta-Lys125-133 [Du 2009]; 0.034 mM for fibrinopeptide-gamma-Lys54-62 [Du 2009]; 0.035 mM for C3a69-77 (peptide derived from bradykinin) [Du 2009]; 0.0359 mM for C3a69-77 [Du 2009]; 0.0532 mM for fibrinopeptide betaLys125-133 [Du 2009]; 0.0706 mM for bradykinin [Du 2009]; 0.077 mM for C3a69-77 (peptide derived from bradykinin) [Du 2009]; 0.1228 mM for chemerin [Du 2009]; 0.143 mM for fibrinopeptide betaLys125-133 [Du 2009]; 0.17 mM for chemerin [Du 2009]; 0.219 mM for C5a66-74 (peptide derived from bradykinin) [Du 2009]; 0.238 mM for fibrinopeptide gammaLys77-85 [Du 2009]; 0.2389 mM for fibrinopeptide-gamma-Lys77-85 [Du 2009]; 0.302 mM for bradykinin [Du 2009]; 0.34 mM for fibrinopeptide gammaLys54-62 [Du 2009]; 0.361 mM for fibrinopeptide alphaArg96-104 [Du 2009]; 0.3614 mM for fibrinopeptide-alpha-Arg96-104 [Du 2009]; 0.448 mM for fibrinopeptide alphaArg96-104 [Du 2009]; 0.602 mM for C5a66-74 (peptide derived from bradykinin) [Du 2009]; 0.657 mM for fibrinopeptide gammaLys54-62 [Du 2009]; 0.706 mM for bradykinin [Du 2009]; 3.727 mM for fibrinopeptide gammaLys77-85 [Du 2009]
kcat in Homo sapiens: 31 s-1 for furylacryloyl-Ala-Arg [Plummer 1980]; 97 s-1 for furylacryloyl-L-Ala-L-Lys [Plummer 1980]; 139 s-1 for benzoyl-Ala-Arg [Plummer 1980]; 352 s-1 for Benzoyl-Ala-Lys [Plummer 1980]; 1.5 s-1 for fibrinopeptide alphaArg96-104 [Du 2009]; 1.5 s-1 for fibrinopeptide-alpha-Arg96-104 [Du 2009]; 2.6 s-1 for fibrinopeptide gammaLys54-62 [Du 2009]; 2.6 s-1 for fibrinopeptide-gamma-Lys54-62 [Du 2009]; 2.7 s-1 for chemerin [Du 2009]; 2.9 s-1 for fibrinopeptide alphaArg96-104 [Du 2009]; 3.5 s-1 for fibrinopeptide gammaLys54-62 [Du 2009]; 5.9 s-1 for fibrinopeptide gammaLys77-85 [Du 2009]; 5.9 s-1 for fibrinopeptide-gamma-Lys77-85 [Du 2009]; 8.4 s-1 for C3a69-77 [Du 2009]; 8.4 s-1 for C3a69-77 (peptide derived from bradykinin) [Du 2009]; 9.1 s-1 for bradykinin [Du 2009]; 9.3 s-1 for C5a66-74 (peptide derived from bradykinin) [Du 2009]; 11.8 s-1 for fibrinopeptide gammaLys77-85 [Du 2009]; 13.6 s-1 for fibrinopeptide betaLys125-133 [Du 2009]; 13.6 s-1 for fibrinopeptide-beta-Lys125-133 [Du 2009]; 19.7 s-1 for bradykinin [Du 2009]; 29.5 s-1 for C5a66-74 (peptide derived from bradykinin) [Du 2009]; 57.9 s-1 for C3a69-77 (peptide derived from bradykinin) [Du 2009]; 80.35 s-1 for chemerin [Du 2009]; 109.1 s-1 for fibrinopeptide betaLys125-133 [Du 2009]
Specific activity in Homo sapiens: assay [Ryan 1988, Schweisfurth 1984]; 104 µmol/min/mg [Plummer 1978]; 0.0225 µmol/min/mg [Oshima 1975]; 55.3 µmol/min/mg [Oshima 1974]; spectrophotometric assay [Gebhard 1989]; comparison of serum and plasma enzyme activities using substrate stromal cell-derived factor-1alpha [Davis 2005]; 105.3 µmol/min/mg (purified native enzyme) [Davis 2005]
Localisation in Homo sapiens: extracellular [Suzuki 2004, Davis 2005, Matthews 2004b]; soluble [Matthews 2004b]
Source tissue in Homo sapiens: amniotic fluid [Ryan 1988]; fibroblast (foreskin) [Ryan 1988]; lung (plasma membrane and fibroblasts) [Ryan 1988]; lung cancer cell (metastatic) [Ryan 1988]; placenta (microvilli) [Ryan 1988]; plasma [Ryan 1988, Skidgel 1984, Plummer 1981, Plummer 1978, Levin 1982, Oshima 1975, Oshima 1974, Plummer 1980, Erdös 1979, Skidgel 1989, McCleave 1996, Schweisfurth 1984]; liver [Oshima 1974, Hendriks 1986]; bone marrow [Hendriks 1986]; colon transversum [Hendriks 1986]; colonic carcinoma cell (sigmoid part of colon) [Hendriks 1986]; duodenum [Hendriks 1986]; gall bladder [Hendriks 1986]; kidney (cortex and medulla) [Hendriks 1986]; lung [Hendriks 1986]; prostate cancer cell [Hendriks 1986]; prostate fluid [Hendriks 1986]; prostate gland (benign hypertrophy) [Hendriks 1986]; rectum [Hendriks 1986]; semen [Hendriks 1986]; serum [Hendriks 1986, Moriguchi 1988, Koheil 1978, Wang 1994, Davis 2005]; spleen [Hendriks 1986]; stomach [Hendriks 1986]; testis [Hendriks 1986]; urinary bladder [Hendriks 1986]; HeLa cell [Grimwood 1988]; Hep-G2 cell [Grimwood 1988]; blood plasma [Suzuki 2004, Komura 2002, Davis 2005, Du 2009]; blood [Davis 2005, Matthews 2004b]; smooth muscle [Matthews 2004b]; blood platelet [Du 2009]
Post-translational modification in Homo sapiens: side-chain modification (presence of significant amounts of glucosamine, mannose, galactose, fucose, sialic acid) [Plummer 1981, Plummer 1978]; side-chain modification (the carbohydrate is primarily attached to the larger subunit, representing 28% of its weight. Two forms detected in isoelectric focusing with pI of 3.8 and 4.3. The difference is attributed to differences in sialic acid content of the two forms) [Plummer 1981]; side-chain modification (carbohydrate accounts for 17% of the weight, contains significant amounts) [Plummer 1978]; side-chain modification (the enzyme contains seven potential N-linked glycosylation sites and a threonine/serine-rich region which is a potential site for attachment of O-linked carbohydrate) [Tan 1990]; side-chain modification (the 83000 Da subunit contains carbohydrate) [Levin 1982]; side-chain modification (the subunit of MW 81000-87000 Da contains carbohydrate) [Grimwood 1988]; side-chain modification (sialoprotein with at least two forms, differing in sialic acid content. Sialic acid may possibly influence stability) [Koheil 1978]; side-chain modification (the 83000 Da subunit contains about 27% carbohydrate per weight, it may contain both N-linked and O-linked carbohydrate) [Skidgel 1989]
Subunits in Homo sapiens: tetramer (2 * 49000-55000 + 2 * 83000-98000.) [Plummer 1981]; x * 49000 + x * 55000 + x * 83000, SDS-PAGE [Plummer 1978]; tetramer (2 * 83000 + 2 * 50000, the two high molecular weight subunits, 58762 Da determined by calculation from nucleotide sequence, protect the two 50000 Da subunits, and keep them into circulation) [Tan 1990]; tetramer (2 * 48000 + 2 * 83000, the 48000 Da subunit is as active as the intact enzyme, the 83000 Da subunit is inactive but stabilizes the 48000 Da subunit, SDS-PAGE) [Levin 1982]; x * 45000 + x * 90000, SDS-PAGE [Oshima 1974]; x * 48000 + x * 81000-87000, SDS-PAGE [Grimwood 1988]; dimer (2 * 52000, the homodimeric enzyme consists of two small subunits) [Matthews 2004b]; subunit interaction [Matthews 2004b]
Molecular weight in Homo sapiens: 270000-280000 Da [Plummer 1981]; 49000 Da (x * 49000 + x * 55000 + x * 83000, SDS-PAGE) [Plummer 1978]; 55000 Da (x * 49000 + x * 55000 + x * 83000, SDS-PAGE) [Plummer 1978]; 83000 Da (x * 49000 + x * 55000 + x * 83000, SDS-PAGE) [Plummer 1978]; 150000-160000 Da (ultracentrifugal analysis, a second molecular weight species of 300000-320000 Da is detected) [Plummer 1978]; 300000-320000 Da (ultracentrifugal analysis, a second molecular weight species of 150000-160000 Da is detected) [Plummer 1978]; 50000 Da (2 * 83000 + 2 * 50000, the two high molecular weight subunits, 58762 Da determined by calculation from nucleotide sequence, protect the two 50000 Da subunits, and keep them into circulation) [Tan 1990]; 83000 Da (2 * 83000 + 2 * 50000, the two high molecular weight subunits, 58762 Da determined by calculation from nucleotide sequence, protect the two 50000 Da subunits, and keep them into circulation) [Tan 1990]; 48000 Da (2 * 48000 + 2 * 83000, the 48000 Da subunit is as active as the intact enzyme, the 83000 Da subunit is inactive but stabilizes the 48000 Da subunit, SDS-PAGE) [Levin 1982]; 83000 Da (2 * 48000 + 2 * 83000, the 48000 Da subunit is as active as the intact enzyme, the 83000 Da subunit is inactive but stabilizes the 48000 Da subunit, SDS-PAGE) [Levin 1982]; 280000 Da (gel filtration) [Oshima 1975, Oshima 1974, Grimwood 1988, Schweisfurth 1984]; 45000 Da (x * 45000 + x * 90000, SDS-PAGE) [Oshima 1974]; 90000 Da (x * 45000 + x * 90000, SDS-PAGE) [Oshima 1974]; 48000 Da (x * 48000 + x * 81000-87000, SDS-PAGE) [Grimwood 1988]; 52000 Da (2 * 52000, the homodimeric enzyme consists of two small subunits) [Matthews 2004b]
pH optimum in Homo sapiens: 7-7.5 [Grimwood 1988]; 8.7 (hippuryl-L-Arg) [Schweisfurth 1984]; 7.2 (assay at) [Davis 2005]
Temperature optimum in Homo sapiens: 37 °C (assay at) [Davis 2005, Du 2009]; 37 °C (activity assay) [Du 2009]
Thermal stability in Homo sapiens: 20 °C (room temperature, pH 4-5, 1 h, the 48000 Da subunit loses 94% of its activity, the intact enzyme loses 9% of its activity) [Levin 1982]; 37 °C (2 h, stable) [Levin 1982]; 37 °C (no loss of activity for up to 25 min) [Komura 2002]
Stability in Homo sapiens: plasmin and trypsin cleave the enzyme to lower molecular weight fragments [Levin 1982]; SDS, 3 mM, 10 min, 55% loss of activity [Oshima 1975]; urea, 4 M, complete inactivation in 10 min [Oshima 1975]; immobilized enzyme, 4°C, pH 7,0, stable for 2 months [Wang 1994]; the enzyme is stable in blood plasma for up to seven days after blood collection [McCleave 1996]
Storage in Homo sapiens: 4°C, stable for at least 3 months [Plummer 1978]
Cloning in Homo sapiens: cloning of the small active subunit [Gebhard 1989]; gene structure comparison, DNA and amino acid sequence determination and analysis [Matthews 2004b]
Purification in Homo sapiens: partial [Koheil 1978]; from serum 175.5fold by ammonium sulfate fractionation, anion exchange chromatography and lysine affinity chromatography to homogeneity [Davis 2005]
Names used in Homo sapiens: CPN [Suzuki 2004, Campbell 2002, Matthews 2004b, Du 2009, Talens 2012]; carboxypeptidase N [Davis 2005, Matthews 2004b, Du 2009, Talens 2012]; activated thrombin-activable fibrinolysis inhibitor [Du 2009]; carboxypeptidase B [Du 2009]; CPB [Du 2009]; plasma carboxypeptidase [Du 2009]; TAFIa [Du 2009]

Protein in Mus musculus: Cpn1 (Q9JJN5) (Cpn1 (Q9JJN5): carboxypeptidase N, small subunit) [Sato 2000]; female and male C57BL/6 mice [Matthews 2004a]; studied in [Matthews 2004b, Leung 2008a, Leung 2008b, Li 2014]; Cpn1 (Q9JJN5) [Leung 2018]
Natural substrates and products in Mus musculus: carboxypeptidase N is not an acute phase protein under inflammatory conditions [Sato 2000]; the enzyme is involved in regulation of inflammation, overview, the enzyme acts as anaphylatoxin inactivator [Matthews 2004b]; activated CPB removes the newly exposed carboxyl terminal lysines in the partially digested fibrin clot [Leung 2008a, Leung 2008b]
Substrates and products in Mus musculus: hippuryl-Arg + H2O -> hippuric acid + Arg [Sato 2000]; the enzyme releases C-terminal Arg and Lys from peptide substrates, such as bradykinin, kallidin, or Met-Lys-bradykinin [Matthews 2004b]; activated complement C3a + H2O -> ? [Leung 2008b]; activated complement C5a + H2O -> ? [Leung 2008b]; bradykinin + H2O -> ? [Leung 2008b]; thrombin-cleaved osteopontin + H2O -> ? [Leung 2008b]; His-tagged C3f peptide + H2O -> ? (CPN cleaves the C-terminal Arg of C3f_R1310-R1320 to produce C3f_R1310-L1319) [Li 2014]
Metals and ions in Mus musculus: Zn2+ (zinc-metalloprotease) [Matthews 2004b]
Activators (+) in Mus musculus: the enzyme expression level is unaffected by lipopolysaccharides [Matthews 2004b]; thrombin-thrombomodulin complex (on the vascular endothelial surface) [Leung 2008a, Leung 2008b]
Inhibitors (-) in Mus musculus: potato carboxypeptidase inhibitor [Sato 2000]; the enzyme expression level is unaffected by lipopolysaccharides [Matthews 2004b]; DL-mercaptomethyl-3-guanidinoethylthiopropanoic acid [Leung 2018]; EDTA [Leung 2018]
Function in Mus musculus: malfunction (among mice genetically deficient in either carboxypeptidase B2 (Cpb2) or carboxypeptidase N (Cpn), in a model of hemolytic-uremic syndrome, Cpb2-/- mice have the worst disease, followed by Cpn-/- mice, with wild-type mice being the most protected. This model is driven by complement component C5a, and shows that carboxypeptidase B2 is important in inactivating complement component C5a. Cpn-/- mice are generated by disruption of complement component Cpn1. When mice are challenged acutely with cobra venom factor, the reverse phenotype is observed. Cpn-/- mice have markedly worse disease than Cpb2-/- mice, and wild-type mice are resistant) [Leung 2018]; the enzyme is constitutively active [Leung 2018]; physiological function (carboxypeptidase N is responsible for systemic inactivation of complement component C3a and C5a) [Leung 2018]; physiological function (the enzyme removes C-terminal basic amino acids from bioactive peptides and proteins, thereby inactivating them) [Leung 2018]
Expression in Mus musculus: up-regulated (the amount of CPN is increased in tumor tissues compared to that seen in normal breast tissue) [Li 2014]
Localisation in Mus musculus: soluble [Matthews 2004b]
Source tissue in Mus musculus: liver [Sato 2000, Matthews 2004b]; stomach (weak expression) [Sato 2000]; embryo (developmental expression of the enzyme small subunit CPN1, CPN1 expression proceeds the expression of the third complement component C3 by several days, RNA in situ hybridization) [Matthews 2004a]; erythroid progenitor cell (fetal) [Matthews 2004a]; hepatocyte (fetal) [Matthews 2004a]; intestine [Matthews 2004b]; kidney [Matthews 2004b]; lung [Matthews 2004b]; constitutive expression [Matthews 2004b]; smooth muscle [Matthews 2004b]; spleen [Matthews 2004b]; stomach [Matthews 2004b]; blood plasma [Leung 2008a, Leung 2008b]; breast (the amount of CPN is increased in tumor tissues compared to that seen in normal breast tissue) [Li 2014]
Subunits in Mus musculus: dimer (2 * 52000, the homodimeric enzyme consists of two small subunits) [Matthews 2004b]; subunit interaction [Matthews 2004b]; tetramer [Leung 2018]
Molecular weight in Mus musculus: 52000 Da (2 * 52000, the homodimeric enzyme consists of two small subunits) [Matthews 2004b]
Cloning in Mus musculus: expression in COS-7 cells [Sato 2000]; gene structure comparison, DNA and amino acid sequence determination and analysis [Matthews 2004b]
Application in Mus musculus: medicine (data support the thesis that thrombin-activable CPB has broad anti-inflammatory properties) [Leung 2008a, Leung 2008b]
Names used in Mus musculus: CPN [Sato 2000, Li 2014, Leung 2018]; carboxypeptidase N [Matthews 2004a, Matthews 2004b, Li 2014, Leung 2018]; CPN1 [Matthews 2004b, Leung 2018]; carboxypeptidase B [Leung 2008a, Leung 2008b]; CPB [Leung 2008a, Leung 2008b]; plasma carboxypeptidase [Leung 2008a, Leung 2008b]; proCPB [Leung 2008a, Leung 2008b]; TAFI [Leung 2008a, Leung 2008b]; thrombin-activatable carboxypeptidase B [Leung 2008a, Leung 2008b]; thrombin-activatable fibrinolysis inhibitor [Leung 2008a, Leung 2008b]; thrombin-activatable procarboxypeptidase B [Leung 2008a, Leung 2008b]

Protein in Sus scrofa: studied in [Oshima 1974, Jeanneret 1976, Juillerat-Jeanneret 1982]
Substrates and products in Sus scrofa: benzoyl-Gly-argininic acid + H2O -> benzoyl-Gly + argininic acid [Oshima 1974, Juillerat-Jeanneret 1982]; Hippuryl-L-Arg + H2O -> Hippuric acid + L-Arg [Jeanneret 1976]; Hippuryl-L-argininic acid + H2O -> Hippuric acid + argininic acid [Jeanneret 1976]; Hippuryl-L-Lys + H2O -> Hippuric acid + L-Lys [Jeanneret 1976, Juillerat-Jeanneret 1982]; Arg-Pro-Pro-Gly-Phe-Ser-Pro-Phe-Arg + H2O -> Arg-Pro-Pro-Gly-Phe-Ser-Pro-Phe + Arg [Juillerat-Jeanneret 1982]; benzoyl-Gly-Arg + H2O -> benzoyl-Gly + Arg [Juillerat-Jeanneret 1982]; benzoyl-Gly-Lys + H2O -> benzoyl-Gly + Lys [Juillerat-Jeanneret 1982]; benzyloxycarbonyl-Val-Gly-Lys-Lys + H2O -> Lys + benzyloxycarbonyl-Val-Gly-Lys [Juillerat-Jeanneret 1982]; fibrinopeptide A + H2O -> Arg + ? (very low activity) [Juillerat-Jeanneret 1982]; fibrinopeptide B + H2O -> Arg + ? [Juillerat-Jeanneret 1982]; Gly-His-Lys + H2O -> Gly-His + Lys [Juillerat-Jeanneret 1982]; Leu-Trp-Met-Arg + H2O -> Leu-Trp-Met + Arg [Juillerat-Jeanneret 1982]; polylysine + H2O -> Lys [Juillerat-Jeanneret 1982]; Pro-Gly-Lys-Ala-Arg + H2O -> Pro-Gly-Lys-Ala + Arg [Juillerat-Jeanneret 1982]; Pro-Phe-Gly-Lys + H2O -> Pro-Phe-Gly + Lys [Juillerat-Jeanneret 1982]; salmine + H2O -> Arg + ? [Juillerat-Jeanneret 1982]; Thr-Pro-Arg-Lys + H2O -> Thr-Pro-Arg + Lys [Juillerat-Jeanneret 1982]
Metals and ions in Sus scrofa: metalloenzyme, methyl is tightly bound to the apoenzyme at neutral pH [Juillerat-Jeanneret 1982]
Inhibitors (-) in Sus scrofa: 1,10-phenanthroline [Jeanneret 1976]; 6-aminohexanoic acid [Jeanneret 1976]; benzoyl-L-Arg [Jeanneret 1976]; Cd2+ [Jeanneret 1976]; Cu2+ [Jeanneret 1976]; EDTA [Jeanneret 1976]; Hg2+ [Jeanneret 1976]; 4-aminomethyl-cyclohexane carboxylic acid (with benzoyl-Gly-Lys as substrate) [Juillerat-Jeanneret 1982]; 6-aminohexanoic acid (with benzoyl-Gly-Lys or hippuryl-argininic acid as substrate) [Juillerat-Jeanneret 1982]; Arg (D-Arg; L-Arg; with benzoyl-Gly-Lys or hippuryl-argininic acid as substrate) [Juillerat-Jeanneret 1982]; Argininic acid (inhibition of peptidase activity and esterase activity; with benzoyl-Gly-Lys, hippuryl-argininic acid or with benzoyl-Gly-Arg as substrate) [Juillerat-Jeanneret 1982]; benzoyl-L-Arg (with benzoyl-Gly-Arg as substrate) [Juillerat-Jeanneret 1982]; Benzyloxycarbonyl-Arg (with benzoyl-Gly-Arg as substrate) [Juillerat-Jeanneret 1982]; hippuric acid (with benzoyl-Gly-Arg as substrate) [Juillerat-Jeanneret 1982]; Hippuryl-L-argininic acid (with benzoyl-Gly-Arg as substrate) [Juillerat-Jeanneret 1982]; Lys (with hippuryl-argininic acid as substrate) [Juillerat-Jeanneret 1982]; Nalpha-acetyl-Arg (with benzoyl-Gly-Lys or benzoyl-Gly-Arg as substrate) [Juillerat-Jeanneret 1982]; Nalpha-acetyl-Lys (with benzoyl-Gly-Lys as substrate) [Juillerat-Jeanneret 1982]
KM in Sus scrofa: 0.3 mM for Hippuryl-L-argininic acid [Jeanneret 1976]; 1.2 mM for hippuryl-L-Arg [Jeanneret 1976]; 3.3 mM for Hippuryl-L-Lys [Jeanneret 1976]; 5.9 mM for Leu-Trp-Met-Arg [Juillerat-Jeanneret 1982]; 6.3 mM for Benzoyl-Gly-Lys [Juillerat-Jeanneret 1982]; 6.7 mM for benzoyl-Gly-Arg [Juillerat-Jeanneret 1982]
Source tissue in Sus scrofa: liver [Oshima 1974]
Post-translational modification in Sus scrofa: side-chain modification (the 90000 Da subunit contains carbohydrate, no carbohydrate is detected in the subunits of MW 50000 Da and 30000 Da) [Jeanneret 1976]
Subunits in Sus scrofa: x * 30000 + x * 50000 + x * 90000, SDS-PAGE [Jeanneret 1976]
Molecular weight in Sus scrofa: 45000 Da (gel filtration) [Oshima 1974]; 30000 Da (x * 30000 + x * 50000 + x * 90000, SDS-PAGE) [Jeanneret 1976]; 50000 Da (x * 30000 + x * 50000 + x * 90000, SDS-PAGE) [Jeanneret 1976]; 90000 Da (x * 30000 + x * 50000 + x * 90000, SDS-PAGE) [Jeanneret 1976]; 315000 Da (gel filtration) [Jeanneret 1976]; 315000 Da [Juillerat-Jeanneret 1982]
Storage in Sus scrofa: 4°C, stable for 20 days [Jeanneret 1976]
Purification in Sus scrofa: partial [Oshima 1974]

References:
[Ryan 1988] Ryan, J. Arginine carboxypeptidase and its inhibitors (1988), Methods Enzymol., 163, 186-194.
[Skidgel 1984] Skidgel, R.A.; Erdös, E.G. Carboxypeptidase N (arginine carboxypeptidase) (1984), Methods Enzym. Anal. , 3rd Ed. (Bergmeyer, H. U. , ed. ), 5, 60-72.
[Plummer 1981] Plummer, T.H.; Erdös, E.G. Human plasma carboxypeptidase N (1981), Methods Enzymol., 80, 442-449.
[Plummer 1978] Plummer, T.H.; Hurwitz, M.Y. Human plasma carboxypeptidase N. Isolation and characterization (1978), J. Biol. Chem., 253, 3907-3912.
[Fricker 1983] Fricker, L.D.; Plummer, T.H.; Snyder, S.H. Enkephalin convertase: potent, selective, and irreversible inhibitors (1983), Biochem. Biophys. Res. Commun., 111, 994-1000.
[Tan 1990] Tan, F.; Weerasinghe, D.K.; Skidgel, R.A.; Tamei, H.; Kaul, R.K.; Roninson, I.B.; Schilling, J.W.; Erdös, E.G. The deduced protein sequence of the human carboxypeptidase N high molecular weight subunit reveals the presence of leucine-rich tandem repeats [published erratum appears in J Biol Chem 1990 Jul 25;265(21):12749 (1990), J. Biol. Chem., 265, 13-19.
[Levin 1982] Levin, Y.; Skidgel, R.A.; Erdös, E.G. Isolation and characterization of the subunits of human plasma carboxypeptidase N (kininase i) (1982), Proc. Natl. Acad. Sci. USA, 79, 4618-4622.
[Oshima 1975] Oshima, G.; Kato, J.; Erdös, E.G. Plasma carboxypeptidase N, subunits and characteristics (1975), Arch. Biochem. Biophys., 170, 132-138.
[Oshima 1974] Oshima, G.; Kato, J.; Erdös, E.G. Subunits of human plasma carboxypeptidase N (kininase I, anaphylatoxin inactivator) (1974), Biochim. Biophys. Acta, 365, 344-348.
[Hendriks 1986] Hendriks, D.; Scharpe, S.; van Sande, M. Carboxypeptidase N activity in human tissues and fluids (1986), Biochem. Soc. Trans., 14, 1048.
[Grimwood 1988] Grimwood, B.G.; Plummer, T.H.; Tarentino, A.L. Characterization of the carboxypeptidase N secreted by Hep G2 cells (1988), J. Biol. Chem., 263, 14397-14401.
[Jeanneret 1976] Jeanneret, L.; Roth, M.; Bargetzi, J.P. Carboxypeptidase N from pig serum (1976), Hoppe-Seyler's Z. Physiol. Chem., 357, 867-872.
[Juillerat-Jeanneret 1982] Juillerat-Jeanneret, L.; Roth, M.; Bargetzi, J.P. Some properties of porcine carboxypeptidase N (1982), Hoppe-Seyler's Z. Physiol. Chem., 363, 51-58.
[Moriguchi 1988] Moriguchi, M.; Umeda, Y.; Miyazaki, K.; Nakamura, T.; Ogawa, K.; Kojima, F.; Iinuma, H.; Aoyagi, T. Synthesis of histargin and related compounds and their inhibition of enzymes (1988), J. Antibiot., 41, 1823-1827.
[Gebhard 1989] Gebhard, W.; Schube, M.; Eulitz, M. cDNA cloning and complete primary structure of the small, active subunit of human carboxypeptidase N (kininase 1) (1989), Eur. J. Biochem., 178, 603-607.
[Plummer 1980] Plummer, T.H.; Kimmel, M.T. An improved spectrophotometric assay for human plasma carboxypeptidase N1 (1980), Anal. Biochem., 108, 348-353.
[Hendriks 1985] Hendriks, D.; Scharpe, S.; van Sande, M. Assay of carboxypeptidase N activity in serum by liquid-chromatographic determination of hippuric acid (1985), Clin. Chem., 31, 1936-1939.
[Erdös 1979] Erdös, E.G. Inhibitors of kininases (1979), Fed. Proc., 38, 2774-2777.
[Koheil 1978] Koheil, A.; Forstner, G. Isoelectric focusing of carboxypeptidase N (1978), Biochim. Biophys. Acta, 524, 156-161.
[Skidgel 1989] Skidgel, R.A.; Weerasinghe, D.K.; Erdös, E.G. Structure of human carboxypeptidase N (kininase I) (1989), Adv. Exp. Med. Biol., 247A, 325-329.
[Wang 1994] Wang, W.; Hendriks, D.F.; Scharpe, S.L. Immobilized carboxypeptidase N. A potent bioreactor and specific adsorbent for peptides (1994), Appl. Biochem. Biotechnol., 44, 151-160.
[McCleave 1996] McCleave, M.J.; Elliott, R.J.; Archbold, G.P. Human plasma carboxypeptidase N; stability of enzyme activity following collection (1996), Biochem. Soc. Trans., 24, 42S.
[Schweisfurth 1984] Schweisfurth, H. Carboxypeptidase N (1984), Dtsch. Med. Wochenschr., 109, 1254-1258.
[Lazoura 2002] Lazoura, E.; Campbell, W.; Yamaguchi, Y.; Kato, K.; Okada, N.; Okada, H. Rational structure-based design of a novel carboxypeptidase R inhibitor (2002), Chem. Biol., 9, 1129-1139.
[Sato 2000] Sato, T.; Miwa, T.; Akatsu, H.; Matsukawa, N.; Obata, K.; Okada, N.; Campbell, W.; Okada, H. Pro-carboxypeptidase R is an acute phase protein in the mouse, whereas carboxypeptidase N is not (2000), J. Immunol., 165, 1053-1058.
[Suzuki 2004] Suzuki, K.; Muto, Y.; Fushihara, K.; Kanemoto, K.; Iida, H.; Sato, E.; Kikuchi, C.; Matsushima, T.; Kato, E.; Nomoto, M.; Yoshioka, S.; Ishii, H. Enhancement of fibrinolysis by EF6265 [(S)-7-amino-2-[[[(R)-2-methyl-1-(3-phenylpropanoylamino)propyl]hydroxypho sphinoyl] methyl]heptanoic acid], a specific inhibitor of plasma carboxypeptidase B (2004), J. Pharmacol. Exp. Ther., 309, 607-615.
[Campbell 2002] Campbell, W.D.; Lazoura, E.; Okada, N.; Okada, H. Inactivation of C3a and C5a octapeptides by carboxypeptidase R and carboxypeptidase N (2002), Microbiol. Immunol., 46, 131-134.
[Komura 2002] Komura, H.; Shimomura, Y.; Yumoto, M.; Katsuya, H.; Okada, N.; Okada, H. Heat stability of carboxypeptidase R of experimental animals (2002), Microbiol. Immunol., 46, 217-223.
[Davis 2005] Davis, D.A.; Singer, K.E.; De La Luz Sierra, M.; Narazaki, M.; Yang, F.; Fales, H.M.; Yarchoan, R.; Tosato, G. Identification of carboxypeptidase N as an enzyme responsible for C-terminal cleavage of stromal cell-derived factor-1alpha in the circulation (2005), Blood, 105, 4561-4568.
[Matthews 2004a] Matthews, K.W.; Drouin, S.M.; Liu, C.; Martin, J.F.; Skidgel, R.A.; Wetsel, R.A. Expression of the third complement component (C3) and carboxypeptidase N small subunit (CPN1) during mouse embryonic development (2004), Dev. Comp. Immunol., 28, 647-655.
[Matthews 2004b] Matthews, K.W.; Mueller-Ortiz, S.L.; Wetsel, R.A. Carboxypeptidase N: a pleiotropic regulator of inflammation (2004), Mol. Immunol., 40, 785-793.
[Leung 2008a] Leung, L.L.; Nishimura, T.; Myles, T. Regulation of tissue inflammation by thrombin-activatable carboxypeptidase B (or TAFI) (2008), Adv. Exp. Med. Biol., 632, 61-69.
[Du 2009] Du, X.Y.; Zabel, B.A.; Myles, T.; Allen, S.J.; Handel, T.M.; Lee, P.P.; Butcher, E.C.; Leung, L.L. Regulation of chemerin bioactivity by plasma carboxypeptidase N, carboxypeptidase B (activated thrombin-activable fibrinolysis inhibitor), and platelets (2009), J. Biol. Chem., 284, 751-758.
[Leung 2008b] Leung, L.L.; Myles, T.; Nishimura, T.; Song, J.J.; Robinson, W.H. Regulation of tissue inflammation by thrombin-activatable carboxypeptidase B (or TAFI) (2008), Mol. Immunol., 45, 4080-4083.
[Talens 2012] Talens, S.; Lebbink, J.H.; Malfliet, J.J.; Demmers, J.A.; Uitte de Willige, S.; Leebeek, F.W.; Rijken, D.C. Binding of carboxypeptidase N to fibrinogen and fibrin (2012), Biochem. Biophys. Res. Commun., 427, 421-425.
[Li 2014] Li, Y.; Li, Y.; Chen, T.; Kuklina, A.S.; Bernard, P.; Esteva, F.J.; Shen, H.; Ferrari, M.; Hu, Y. Circulating proteolytic products of carboxypeptidase N for early detection of breast cancer (2014), Clin. Chem., 60, 233-242.
[Leung 2018] Leung, L.L.K.; Morser, J. Carboxypeptidase B2 and carboxypeptidase N in the crosstalk between coagulation, thrombosis, inflammation, and innate immunity (2018), J. Thromb. Haemost., 16, 1474-1486 .